A drug

[Properties]
Formula: C167H252N42O55
Exact mass: 3725.8213
Mol weight: 3728.03
Type: Peptide Modified peptide
Sequence: HSQGTFTSDK SEYLDSERAR DFVAWLEAGG

[Efficacy]
Antidiabetic, Glucagon-like peptide 1 (GLP-1) receptor agonist, Glucagon receptor agonist

[Targets]
GLP1R
GCGR

[Pathways of the targets]
Neuroactive ligand-receptor interaction (hsa04080)
Hormone signaling (hsa04081)
Insulin secretion (hsa04911)
Glucagon signaling pathway (hsa04922)

[Class]
Unclassified
DG03355  Oxyntomodulin analog

This drug is Cotadutide (USAN/INN).
KEGG drug D11304

[Classification]
Drug groups > Unclassified > DG03355  Oxyntomodulin analog
Target-based classification of drugs > G Protein-coupled receptors > Secretin receptor family > Glucagon > GLP1R
Target-based classification of drugs > G Protein-coupled receptors > Secretin receptor family > Glucagon > GCGR

[Comment]
Oxyntomodulin analog
Treatment of type 2 diabetes

[Cross-references]
CAS: 1686108-82-6
PubChem: 384585282
